Regulon: DREB19 regulon
Species: Arabidopsis thaliana
Database: AGRIS AtRegNet
Regulator gene: AT2G38340, Integrase-type DNA-binding superfamily protein

Targets (4):
- REV (AT5G60690), Homeobox-leucine zipper family protein / lipid-binding START domain-containing protein: direct, Taylor-Teeples et al. 2014, PMID 25533953
- BLH3 (AT1G75410), BEL1-like homeodomain 3: direct, Taylor-Teeples et al. 2014, PMID 25533953
- PHB (AT2G34710), Homeobox-leucine zipper family protein / lipid-binding START domain-containing protein: direct, Taylor-Teeples et al. 2014, PMID 25533953
- AT4G28370, RING/U-box superfamily protein: direct, Taylor-Teeples et al. 2014, PMID 25533953
